Organism: Homo sapiens

Regulation collected from pathway and interaction resources:
Binding partners, no direction known: CREB3L1 [HuRI, InnateDB, IntAct; PMID 25416956, 31515488, 32296183]; TSPOAP1 [HPRD, Lit-BM-17; PMID 9915832]

Intercellular roles and location: intracellular, receptor, transmembrane

Target: TSPO
Identifier: P30536
Protein name: Translocator protein